Organism: Caenorhabditis elegans

Member: Putative sphingolipid delta(4)-desaturase, gene F33D4.4, UniProt O44186, EC 1.14.19.17
  an N-acyl-15-methylhexadecasphinganine + 2 Fe(II)-[cytochrome b5] + O2 + 2 H(+) => an N-acyl-4-hydroxy-15-methylhexadecasphinganine + 2 Fe(III)-[cytochrome b5] + H2O [RHEA:81475]
  an N-acyl-15-methylhexadecasphinganine + 2 Fe(II)-[cytochrome b5] + O2 + 2 H(+) => an N-acyl-15-methylhexadecasphing-4-enine + 2 Fe(III)-[cytochrome b5] + 2 H2O [RHEA:81479]
  an N-acylsphinganine + 2 Fe(II)-[cytochrome b5] + O2 + 2 H(+) => an N-acylsphing-4-enine + 2 Fe(III)-[cytochrome b5] + 2 H2O [RHEA:46544]
  Location: Membrane; Multi-pass membrane protein
Member: Putative neutral sphingomyelinase, gene T27F6.6, UniProt O45870, EC 3.1.4.12
  an N-(acyl)-sphingosylphosphocholine + H2O => an N-acyl-sphingoid base + phosphocholine + H(+) [RHEA:45300]
  a sphingomyelin + H2O => phosphocholine + an N-acylsphing-4-enine + H(+) [RHEA:19253]
  an N-acyl-15-methylhexadecasphing-4-enine-1-phosphocholine + H2O => an N-acyl-15-methylhexadecasphing-4-enine + phosphocholine + H(+) [RHEA:34739]
  Location: Membrane; Multi-pass membrane protein
  Function: Catalyzes the hydrolysis of sphingomyelin producing a ceramide (N-acyl-sphingoid base) and a phosphocholine (By similarity). C.elegans contain specific sphingoid bases, which are unique or different in structure compared to the sphingoid bases found in other animals. Two examples of these distinctive compounds are: 15-methylhexadecasphinganine and 15-methylhexadecasphing-4-enine (PubMed:30155209).
Member: Alkaline ceramidase, gene W02F12.2, UniProt O45145, EC 3.5.1.23
  an N-acyl-sphingoid base + H2O => a sphingoid base + a fatty acid [RHEA:78455]
  an N-acylsphing-4-enine + H2O => sphing-4-enine + a fatty acid [RHEA:20856]
  an N-acyl-15-methylhexadecasphing-4-enine + H2O => 15-methylhexadecasphing-4-enine + a fatty acid [RHEA:34711]
  Cofactors: Zn(2+)
  Location: Membrane; Multi-pass membrane protein
  Function: Hydrolyzes the sphingolipid ceramide into sphingoid base and free fatty acid (By similarity). C.elegans contain specific sphingoid bases, which are unique or different in structure compared to the sphingoid bases found in other animals. Two examples of these distinctive compounds are: 15-methylhexadecasphinganine and 15-methylhexadecasphing-4-enine (PubMed:30155209).
Member: Acid ceramidase, gene asah-1, UniProt O45686, EC 3.5.1.23
  an N-acyl-sphingoid base + H2O => a sphingoid base + a fatty acid [RHEA:78455]
  an N-acylsphing-4-enine + H2O => sphing-4-enine + a fatty acid [RHEA:20856]
  an N-acyl-15-methylhexadecasphing-4-enine + H2O => 15-methylhexadecasphing-4-enine + a fatty acid [RHEA:34711]
  Location: Lysosome. Secreted
  Evidence for the pathway: by similarity
Member: Sphingomyelin phosphodiesterase 1, gene asm-1, UniProt Q10916, EC 3.1.4.12
  a sphingomyelin + H2O => phosphocholine + an N-acylsphing-4-enine + H(+) [RHEA:19253] PMID:9603947
  an N-acyl-15-methylhexadecasphing-4-enine-1-phosphocholine + H2O => an N-acyl-15-methylhexadecasphing-4-enine + phosphocholine + H(+) [RHEA:34739] PMID:9603947
  Cofactors: Zn(2+)
  Location: Secreted
  Evidence for the pathway: experimental (PMID:9603947)
Member: Sphingomyelin phosphodiesterase 2, gene asm-2, UniProt Q23498, EC 3.1.4.12
  a sphingomyelin + H2O => phosphocholine + an N-acylsphing-4-enine + H(+) [RHEA:19253] PMID:9603947
  an N-acyl-15-methylhexadecasphing-4-enine-1-phosphocholine + H2O => an N-acyl-15-methylhexadecasphing-4-enine + phosphocholine + H(+) [RHEA:34739] PMID:9603947
  Cofactors: Zn(2+)
  Location: Secreted
  Function: Sphingomyelin phosphodiesterase (sphingomyelinase) that converts sphingomyelin (N-acyl-sphingoid-1-phosphocholine) to ceramide (N-acyl-sphingoid base) and phosphocholine at acidic pH. Displays its enzymatic activity when secreted. May play distinct roles in signaling.
  Evidence for the pathway: experimental (PMID:9603947)
Member: Putative sphingomyelin phosphodiesterase asm-3, gene asm-3, UniProt Q9UAY4, EC 3.1.4.12
  an N-(acyl)-sphingosylphosphocholine + H2O => an N-acyl-sphingoid base + phosphocholine + H(+) [RHEA:45300]
  a sphingomyelin + H2O => phosphocholine + an N-acylsphing-4-enine + H(+) [RHEA:19253]
  an N-acyl-15-methylhexadecasphing-4-enine-1-phosphocholine + H2O => an N-acyl-15-methylhexadecasphing-4-enine + phosphocholine + H(+) [RHEA:34739]
  Cofactors: Zn(2+)
  Location: Secreted
Member: Ceramide kinase 1, gene cerk-1, UniProt Q9TZI1, EC 2.7.1.138
  an N-acylsphing-4-enine + ATP => an N-acylsphing-4-enine 1-phosphate + ADP + H(+) [RHEA:17929]
  an N-acyl-15-methylhexadecasphing-4-enine + ATP => an N-acyl-15-methylhexadecasphing-4-enine-1-phosphate + ADP + H(+) [RHEA:34751]
  Function: Catalyzes the phosphorylation of ceramide to form ceramide 1-phosphate (By similarity). C.elegans contain specific sphingoid bases, which are unique or different in structure compared to the sphingoid bases found in other animals. Two examples of these distinctive compounds are: 15-methylhexadecasphinganine and 15-methylhexadecasphing-4-enine (PubMed:30155209).
Member: Ceramide glucosyltransferase 1, gene cgt-1, UniProt O18037, EC 2.4.1.80
  an N-acylsphing-4-enine + UDP-alpha-D-glucose => a beta-D-glucosyl-(1<->1')-N-acylsphing-4-enine + UDP + H(+) [RHEA:12088] PMID:21325339
  an N-acyl-15-methylhexadecasphing-4-enine + UDP-alpha-D-glucose => an N-acyl-1-beta-D-glucosyl-15-methylhexadecasphing-4-enine + UDP + H(+) [RHEA:34611] PMID:19240113, PMID:21325339
  Location: Membrane; Multi-pass membrane protein
  Function: Catalyzes the first glycosylation step in glycosphingolipid biosynthesis, the transfer of glucose to ceramide to produce glucosylceramides (GlcCer). GlcCer are known to contribute to the physical properties and physiological functions of membranes and may regulate signal transduction (PubMed:19240113, PubMed:21325339). Only branched-chain sphingoid bases like 15-methylhexadecasphing-4-enine are used for generating complex sphingolipids in Caenorhabditis elegans (PubMed:7651085). Together with cgt-3, plays a role in the trafficking of proteins such as mig-14 to the cell membrane in intestinal cells (PubMed:26115433).
  Evidence for the pathway: experimental (PMID:19240113, PMID:21325339)
Member: Ceramide glucosyltransferase 2, gene cgt-2, UniProt G5EC84, EC 2.4.1.80
  an N-acylsphing-4-enine + UDP-alpha-D-glucose => a beta-D-glucosyl-(1<->1')-N-acylsphing-4-enine + UDP + H(+) [RHEA:12088] PMID:11443131, PMID:21325339
  an N-acyl-15-methylhexadecasphing-4-enine + UDP-alpha-D-glucose => an N-acyl-1-beta-D-glucosyl-15-methylhexadecasphing-4-enine + UDP + H(+) [RHEA:34611] PMID:11443131, PMID:19240113, PMID:21325339
  Location: Membrane; Multi-pass membrane protein
  Function: Catalyzes the first glycosylation step in glycosphingolipid biosynthesis, the transfer of glucose to ceramide to produce glucosylceramides (GlcCer). GlcCer are known to contribute to the physical properties and physiological functions of membranes and may regulate signal transduction (PubMed:11443131, PubMed:19240113, PubMed:21325339). Only branched-chain sphingoid bases like 15-methylhexadecasphing-4-enine are used for generating complex sphingolipids in Caenorhabditis elegans (PubMed:7651085).
  Evidence for the pathway: experimental (PMID:19240113, PMID:21325339, PMID:11443131)
Member: Ceramide glucosyltransferase 3, gene cgt-3, UniProt Q21054, EC 2.4.1.80
  an N-acylsphing-4-enine + UDP-alpha-D-glucose => a beta-D-glucosyl-(1<->1')-N-acylsphing-4-enine + UDP + H(+) [RHEA:12088] PMID:21325339
  an N-acyl-15-methylhexadecasphing-4-enine + UDP-alpha-D-glucose => an N-acyl-1-beta-D-glucosyl-15-methylhexadecasphing-4-enine + UDP + H(+) [RHEA:34611] PMID:19240113, PMID:21325339
  Location: Membrane; Multi-pass membrane protein
  Function: Catalyzes the first glycosylation step in glycosphingolipid biosynthesis, the transfer of glucose to ceramide to produce glucosylceramides (GlcCer). GlcCer are known to contribute to the physical properties and physiological functions of membranes and may regulate signal transduction. Seems to be the major active form in the nematode (PubMed:19240113, PubMed:21325339). Only branched-chain sphingoid bases like 15-methylhexadecasphing-4-enine are used for generating complex sphingolipids in Caenorhabditis elegans (PubMed:7651085). Together with cgt-1, plays a role in the trafficking of proteins such as mig-14 to the cell membrane in intestinal cells (PubMed:26115433).
  Evidence for the pathway: experimental (PMID:19240113, PMID:21325339)
Member: Putative glucosylceramidase 1, gene gba-1, UniProt O16580, EC 3.2.1.45
  a beta-D-glucosylceramide + H2O => an N-acyl-sphingoid base + D-glucose [RHEA:81447]
  a beta-D-glucosyl-(1<->1')-N-acylsphing-4-enine + H2O => an N-acylsphing-4-enine + D-glucose [RHEA:13269]
  an N-acyl-1-beta-D-glucosyl-15-methylhexadecasphing-4-enine + H2O => an N-acyl-15-methylhexadecasphing-4-enine + D-glucose [RHEA:34755]
  Function: Glucosylceramidase that catalyzes the hydrolysis of glucosylceramides into free ceramides and glucose (By similarity). C.elegans contains specific sphingoid bases, which are unique or different in structure compared to the sphingoid bases found in other animals. Two examples of these distinctive compounds are: 15-methylhexadecasphinganine and 15-methylhexadecasphing-4-enine (PubMed:30155209).
Member: Putative glucosylceramidase 2, gene gba-2, UniProt O16581, EC 3.2.1.45
  a beta-D-glucosylceramide + H2O => an N-acyl-sphingoid base + D-glucose [RHEA:81447]
  a beta-D-glucosyl-(1<->1')-N-acylsphing-4-enine + H2O => an N-acylsphing-4-enine + D-glucose [RHEA:13269]
  an N-acyl-1-beta-D-glucosyl-15-methylhexadecasphing-4-enine + H2O => an N-acyl-15-methylhexadecasphing-4-enine + D-glucose [RHEA:34755]
Member: Putative glucosylceramidase 3, gene gba-3, UniProt G5ECR8, EC 3.2.1.45
  a beta-D-glucosylceramide + H2O => an N-acyl-sphingoid base + D-glucose [RHEA:81447]
  a beta-D-glucosyl-(1<->1')-N-acylsphing-4-enine + H2O => an N-acylsphing-4-enine + D-glucose [RHEA:13269]
  an N-acyl-1-beta-D-glucosyl-15-methylhexadecasphing-4-enine + H2O => an N-acyl-15-methylhexadecasphing-4-enine + D-glucose [RHEA:34755]
Member: Putative glucosylceramidase 4, gene gba-4, UniProt Q9UB00, EC 3.2.1.45
  a beta-D-glucosylceramide + H2O => an N-acyl-sphingoid base + D-glucose [RHEA:81447]
  a beta-D-glucosyl-(1<->1')-N-acylsphing-4-enine + H2O => an N-acylsphing-4-enine + D-glucose [RHEA:13269]
  an N-acyl-1-beta-D-glucosyl-15-methylhexadecasphing-4-enine + H2O => an N-acyl-15-methylhexadecasphing-4-enine + D-glucose [RHEA:34755]
Member: Ceramide synthase hyl-1, gene hyl-1, UniProt G5ED45, EC 2.3.1.297
  a very long-chain fatty acyl-CoA + a sphingoid base => an N-(very-long-chain fatty acyl)-sphingoid base + CoA + H(+) [RHEA:61480] PMID:19372430, PMID:38677510
  15-methylhexadecasphinganine + a fatty acyl-CoA => an N-acyl-15-methylhexadecasphinganine + CoA + H(+) [RHEA:34603] PMID:19372430, PMID:38677510
  sphinganine + a fatty acyl-CoA => an N-acylsphinganine + CoA + H(+) [RHEA:34735] PMID:19372430
  sphinganine + tetradecanoyl-CoA => N-(tetradecanoyl)-sphinganine + CoA + H(+) [RHEA:36571] PMID:19372430
  hexacosanoyl-CoA + sphinganine => N-hexacosanoylsphinganine + CoA + H(+) [RHEA:33351] PMID:19372430
  Location: Membrane; Multi-pass membrane protein
  Function: Catalyzes the acylation of sphingoid bases to form ceramides, which are key players in cell signaling events such as extending lifespan and enhancing stress resistance (PubMed:18832646, PubMed:38677510). C.elegans contain specific sphingoid bases, which are unique or different in structure compared to the sphingoid bases found in other animals. Two examples of these distinctive compounds are: 15-methylhexadecasphinganine and 15-methylhexadecasphing-4-enine (PubMed:30155209). Exhibits substrate preference for fatty acyl-coA chains containing carbon chain length (C16-C18) and very long chains (24 carbons and more) (PubMed:19372430, PubMed:38677510).
  Evidence for the pathway: experimental (PMID:19372430, PMID:38677510)
Member: Ceramide synthase hyl-2, gene hyl-2, UniProt Q7Z139, EC 2.3.1.297
  a very long-chain fatty acyl-CoA + a sphingoid base => an N-(very-long-chain fatty acyl)-sphingoid base + CoA + H(+) [RHEA:61480] PMID:19372430, PMID:38677510
  sphinganine + a fatty acyl-CoA => an N-acylsphinganine + CoA + H(+) [RHEA:34735] PMID:19372430
  docosanoyl-CoA + sphinganine => N-docosanoylsphinganine + CoA + H(+) [RHEA:36535] PMID:19372430
  sphinganine + tetradecanoyl-CoA => N-(tetradecanoyl)-sphinganine + CoA + H(+) [RHEA:36571] PMID:19372430
  eicosanoyl-CoA + sphinganine => N-eicosanoylsphinganine + CoA + H(+) [RHEA:36555] PMID:19372430
  15-methylhexadecasphinganine + a fatty acyl-CoA => an N-acyl-15-methylhexadecasphinganine + CoA + H(+) [RHEA:34603] PMID:19372430
  Location: Membrane; Multi-pass membrane protein
  Evidence for the pathway: experimental (PMID:19372430)
Member: Probable ceramide synthase lagr-1, gene lagr-1, UniProt Q9XWE9, EC 2.3.1.-
  a sphingoid base + a fatty acyl-CoA => an N-acyl-sphingoid base + CoA + H(+) [RHEA:53424] PMID:38677510
  15-methylhexadecasphinganine + a fatty acyl-CoA => an N-acyl-15-methylhexadecasphinganine + CoA + H(+) [RHEA:34603] PMID:38677510
  sphinganine + a fatty acyl-CoA => an N-acylsphinganine + CoA + H(+) [RHEA:34735] PMID:38677510
  Location: Membrane; Multi-pass membrane protein
  Function: Catalyzes the acylation of sphingoid bases to form ceramides, which are key players in cell signaling events such as extending lifespan and enhancing stress resistance (PubMed:18832646, PubMed:38677510). C.elegans contains specific sphingoid bases, which are unique or different in structure compared to the sphingoid bases found in other animals. Two examples of these distinctive compounds are: 15-methylhexadecasphinganine and 15-methylhexadecasphing-4-enine (PubMed:30155209).
  Evidence for the pathway: curator inference (PMID:38677510)
Member: Phosphatidylcholine:ceramide cholinephosphotransferase 1, gene sms-1, UniProt Q9U3D4, EC 2.7.8.27
  an N-acylsphing-4-enine + a 1,2-diacyl-sn-glycero-3-phosphocholine <=> a sphingomyelin + a 1,2-diacyl-sn-glycerol [RHEA:18765] PMID:14685263
  an N-acyl-15-methylhexadecasphing-4-enine + a 1,2-diacyl-sn-glycero-3-phosphocholine <=> an N-acyl-15-methylhexadecasphing-4-enine-1-phosphocholine + a 1,2-diacyl-sn-glycerol [RHEA:34607] PMID:14685263
  Location: Golgi apparatus membrane; Multi-pass membrane protein
  Evidence for the pathway: experimental (PMID:14685263)
Member: Phosphatidylcholine:ceramide cholinephosphotransferase 2, gene sms-2, UniProt Q20735, EC 2.7.8.27
  an N-acylsphing-4-enine + a 1,2-diacyl-sn-glycero-3-phosphocholine <=> a sphingomyelin + a 1,2-diacyl-sn-glycerol [RHEA:18765] PMID:14685263
  an N-acyl-15-methylhexadecasphing-4-enine + a 1,2-diacyl-sn-glycero-3-phosphocholine <=> an N-acyl-15-methylhexadecasphing-4-enine-1-phosphocholine + a 1,2-diacyl-sn-glycerol [RHEA:34607] PMID:14685263
  Location: Membrane; Multi-pass membrane protein
  Function: Sphingomyelin synthases (SM synthase or SMS) synthesize the sphingolipid sphingomyelin (SM) through transfer of the phosphatidyl head group of 1,2-diacyl-sn-glycero-3-phosphocholine (phosphatidylcholine, PC) on to the primary hydroxyl of ceramide (N-acylsphingoid base), yielding 1,2-diacyl-sn-glycerol (diacylglycerol, DAG) as a side product. Functions as a bidirectional lipid cholinephosphotransferases capable of converting PC and ceramide to SM and DAG and vice versa depending on the respective levels of ceramide and DAG as phosphocholine acceptors, respectively.
  Evidence for the pathway: experimental (PMID:14685263)
Member: Putative phosphatidylcholine:ceramide cholinephosphotransferase 3, gene sms-3, UniProt Q965Q4, EC 2.7.8.27
  an N-acyl-sphingoid base + a 1,2-diacyl-sn-glycero-3-phosphocholine => an N-(acyl)-sphingosylphosphocholine + a 1,2-diacyl-sn-glycerol [RHEA:81451]
  an N-acylsphing-4-enine + a 1,2-diacyl-sn-glycero-3-phosphocholine <=> a sphingomyelin + a 1,2-diacyl-sn-glycerol [RHEA:18765]
  an N-acyl-15-methylhexadecasphing-4-enine + a 1,2-diacyl-sn-glycero-3-phosphocholine <=> an N-acyl-15-methylhexadecasphing-4-enine-1-phosphocholine + a 1,2-diacyl-sn-glycerol [RHEA:34607]
  Location: Membrane; Multi-pass membrane protein
Member: Sphingosine kinase 1, gene sphk-1, UniProt Q18425, EC 2.7.1.91
  a sphingoid base + ATP => a sphingoid 1-phosphate + ADP + H(+) [RHEA:51496]
  15-methylhexadecasphing-4-enine + ATP => 15-methylhexadecasphing-4-enine 1-phosphate + ADP + H(+) [RHEA:34715]
  15-methylhexadecasphinganine + ATP => 15-methylhexadecasphinganine 1-phosphate + ADP + H(+) [RHEA:34747]
  Cofactors: Mg(2+)
  Location: Presynaptic cell membrane. Cell projection, axon. Perikaryon. Mitochondrion membrane
Member: Sphingosine-1-phosphate lyase, gene spl-1, UniProt Q9Y194, EC 4.1.2.27
  sphinganine 1-phosphate => hexadecanal + phosphoethanolamine [RHEA:18593] PMID:12682045
  15-methylhexadecasphing-4-enine 1-phosphate => (2E)-13-methyltetradecenal + phosphoethanolamine [RHEA:34719] PMID:12682045
  15-methylhexadecasphinganine 1-phosphate => 13-methyltetradecanal + phosphoethanolamine [RHEA:34743] PMID:12682045
  Cofactors: pyridoxal 5'-phosphate
  Location: Endoplasmic reticulum membrane; Single-pass type III membrane protein
  Evidence for the pathway: experimental (PMID:12682045)
Member: Serine palmitoyltransferase 1, gene sptl-1, UniProt P91079, EC 2.3.1.50
  L-serine + hexadecanoyl-CoA + H(+) = 3-oxosphinganine + CO2 + CoA [RHEA:14761]
  Cofactors: pyridoxal 5'-phosphate
  Function: Component of the serine palmitoyltransferase (SPT) that catalyzes the first committed step in sphingolipid biosynthesis, which is the condensation of an acyl-CoA species and L-serine. The catalytic core is composed of a heterodimer of sptl-1 and sptl-2 or sptl-1 and sptl-3 (By similarity). Required for the specification of abicobasal polarity and development of the gut lumen.
Member: Serine palmitoyltransferase 2, gene sptl-2, UniProt Q20375, EC 2.3.1.50
  L-serine + hexadecanoyl-CoA + H(+) = 3-oxosphinganine + CO2 + CoA [RHEA:14761]
  Cofactors: pyridoxal 5'-phosphate
Member: Serine palmitoyltransferase 3, gene sptl-3, UniProt Q9XVI6, EC 2.3.1.50
  L-serine + hexadecanoyl-CoA + H(+) = 3-oxosphinganine + CO2 + CoA [RHEA:14761]
  Cofactors: pyridoxal 5'-phosphate
  Function: Component of the serine palmitoyltransferase (SPT) that catalyzes the first committed step in sphingolipid biosynthesis, which is the condensation of an acyl-CoA species and L-serine. The catalytic core is composed of a heterodimer of sptl-1 and sptl-2 or sptl-1 and sptl-3 (By similarity). Required for the specification of abicobasal polarity and development of the gut lumen.
Member: Putative sphingolipid delta(4)-desaturase/C4-monooxygenase, gene ttm-5, UniProt G5EC63, EC 1.14.18.5, 1.14.19.17
  an N-acyl-15-methylhexadecasphinganine + 2 Fe(II)-[cytochrome b5] + O2 + 2 H(+) => an N-acyl-4-hydroxy-15-methylhexadecasphinganine + 2 Fe(III)-[cytochrome b5] + H2O [RHEA:81475]
  an N-acyl-15-methylhexadecasphinganine + 2 Fe(II)-[cytochrome b5] + O2 + 2 H(+) => an N-acyl-15-methylhexadecasphing-4-enine + 2 Fe(III)-[cytochrome b5] + 2 H2O [RHEA:81479]
  a dihydroceramide + 2 Fe(II)-[cytochrome b5] + O2 + 2 H(+) => a phytoceramide + 2 Fe(III)-[cytochrome b5] + H2O [RHEA:55808]
  an N-acylsphinganine + 2 Fe(II)-[cytochrome b5] + O2 + 2 H(+) => an N-acylsphing-4-enine + 2 Fe(III)-[cytochrome b5] + 2 H2O [RHEA:46544]
  N-octanoylsphinganine + 2 Fe(II)-[cytochrome b5] + O2 + 2 H(+) => N-octanoyl-4-hydroxysphinganine + 2 Fe(III)-[cytochrome b5] + H2O [RHEA:43116]
  an N-acylsphinganine + 2 Fe(II)-[cytochrome b5] + O2 + 2 H(+) => an N-acyl-(4R)-4-hydroxysphinganine + 2 Fe(III)-[cytochrome b5] + H2O [RHEA:46364]
  Location: Membrane; Multi-pass membrane protein

Pathway: sphingolipid metabolism (lipid metabolism) in Caenorhabditis elegans.
